Category: ecm
Organism: Homo sapiens
Source: OmniPath, functional category of intercellular communication

Members (2224):
, A1BG, A2ML1, AADACL2, ABHD15, ABHD18, ABI3BP, ABO, ACAA1, ACAN, ACLY, ACP3, ACP7, ACR, ACRBP, ACTA1, ACTA2, ACTB, ACTBL2, ACTC1, ACTG1, ACTG2, ACTN1, ACTN2, ACTN3, ACTN4, ACTR10, ACTR1B, ACTR2, ACTR3, ADAM11, ADAM28, ADAMDEC1, ADAMTS1, ADAMTS10, ADAMTS12, ADAMTS13, ADAMTS14, ADAMTS15, ADAMTS16, ADAMTS17, ADAMTS18, ADAMTS19, ADAMTS2, ADAMTS20, ADAMTS3, ADAMTS4, ADAMTS5, ADAMTS6, ADAMTS7
ADAMTS8, ADAMTS9, ADAMTSL1, ADAMTSL2, ADAMTSL3, ADAMTSL4, ADAMTSL5, ADCK1, ADCY10, ADGRB1, ADGRB2, ADGRE3, ADGRE4P, ADIPOQ, ADISSP, ADM, ADM2, ADM5, ADNP, ADPGK, ADPRH, AEBP1, AFM, AFP, AGA, AGGF1, AGL, AGRN, AGRP, AHNAK, AIFM2, AIMP1, AKR1A1, AKR1B10, ALAD, ALDH3A1, ALDOA, ALDOC, ALKAL1, ALPL, AMBN, AMBP, AMELX, AMELY, AMPD3, AMTN, AMY1A, AMY1B, AMY1C, AMY2B
ANG, ANGPTL1, ANGPTL4, ANGPTL5, ANGPTL6, ANGPTL7, ANGPTL8, ANKH, ANOS1, ANXA13, ANXA2, ANXA2P2, ANXA5, ANXA9, APAF1, APELA, APOA5, APOB, APOC3, APOC4, APOD, APOE, APOF, APOH, APOL1, APOL2, APOL3, APOL4, APOL5, APOL6, APOLD1, APOM, APOO, APOOL, APRT, ARC, AREG, ARHGAP45, ARHGAP9, ARMC8, ARPC1B, ARPC2, ARPC3, ARPC4, ARPC5, ARSA, ARSB, ARSG, ARSI, ARSJ
ARSK, ART3, ART4, ART5, ASIP, ASPN, ATG7, ATXN10, AZU1, B2M, B3GAT1, B4GALT1, B4GALT4, BAGE, BAGE2, BAGE3, BAGE4, BAGE5, BCAN, BGLAP, BGN, BIN2, BIVM, BLOC1S1, BMP1, BMP4, BMP5, BMP7, BMP8A, BMPER, BPI, BPIFA1, BPIFA2, BPIFA3, BPIFA4P, BPIFB1, BPIFB2, BPIFB3, BPIFB4, BPIFB6, BPIFC, BRICD5, BRINP2, BRINP3, BSPH1, BTBD17, BTC, BTD, C14orf93, C15orf61
C17orf67, C17orf99, C1QA, C1QB, C1QC, C1QTNF1, C1QTNF12, C1QTNF2, C1QTNF3, C1QTNF6, C1QTNF7, C1QTNF8, C1RL, C1orf54, C2, C2orf66, C3P1, C3orf33, C4BPB, C6, C6orf120, C6orf15, C7, C8A, C8B, C8G, C9, C9orf72, CA11, CA6, CAB39, CABP1, CABP4, CABYR, CALCA, CALCB, CALML5, CALR, CALU, CAND1, CANT1, CAPZA1, CAPZA2, CARTPT, CBLIF, CBLN2, CBLN3, CBLN4, CBR3, CCBE1
CCDC126, CCDC134, CCDC3, CCDC39, CCDC40, CCDC80, CCER2, CCL11, CCL15, CCL22, CCL23, CCL24, CCL25, CCL26, CCL27, CCL28, CCL4L1, CCN1, CCN2, CCN3, CCN4, CCN5, CCT2, CCT8, CD109, CD164, CD180, CD1A, CD1B, CD1C, CD1D, CD1E, CD200R1, CD248, CD2AP, CD300H, CD300LD-AS1, CD34, CD36, CD5L, CD6, CD99L2, CDC37L1, CDCP1, CDCP2, CDH11, CDH13, CDH8, CDSN, CEACAM16
CEACAM7, CECR9, CELA1, CELA2A, CELA2B, CELA3A, CELA3B, CELF2-AS1, CEMIP, CEP164, CEP290, CES1P1, CES4A, CES5A, CETP, CFAP221, CFAP43, CFAP45, CFAP53, CFAP54, CFAP58, CFC1B, CFHR1, CFHR2, CFHR3, CFHR4, CFHR5, CFL1, CFL2, CGREF1, CHAD, CHADL, CHGA, CHGB, CHI3L1, CHI3L2, CHID1, CHIT1, CHL1, CHRD, CHRDL1, CHST9, CHSY1, CILP, CILP2, CKB, CKLF, CKM, CLCA1, CLCA2
CLCA4, CLEC11A, CLEC18A, CLEC18B, CLEC18C, CLEC19A, CLEC3A, CLEC3B, CLIC1, CLIC3, CLPS, CLPSL1, CLPSL2, CLSTN1, CLTC, CLTCL1, CLUL1, CMTM1, CMTM2, CMTM3, CMTM5, CMTM7, CMTM8, CNIH1, CNMD, CNN2, CNOT1, CNP, CNPY4, CNTN3, CNTN4, CNTN5, CNTNAP3, COCH, COL10A1, COL11A1, COL11A2, COL12A1, COL13A1, COL14A1, COL15A1, COL16A1, COL17A1, COL18A1, COL19A1, COL1A1, COL1A2, COL20A1, COL21A1, COL22A1
COL23A1, COL24A1, COL25A1, COL26A1, COL27A1, COL28A1, COL2A1, COL3A1, COL4A1, COL4A2, COL4A3, COL4A4, COL4A5, COL4A6, COL5A1, COL5A2, COL5A3, COL6A1, COL6A2, COL6A3, COL6A5, COL6A6, COL7A1, COL8A1, COL8A2, COL9A1, COL9A2, COL9A3, COLEC10, COLQ, COMMD3, COMMD9, COMP, COPA, CORIN, COTL1, CPA2, CPA3, CPA6, CPAMD8, CPE, CPNE9, CPO, CPPED1, CPQ, CPXM1, CPXM2, CPZ, CRACR2A, CRB1
CREG1, CREG2, CRELD1, CRHBP, CRIM1, CRIP2, CRIPTO3, CRISP1, CRISP2, CRISP3, CRISPLD1, CRISPLD2, CROCC, CRTAC1, CRTAP, CRY2, CRYAB, CSF3R, CSN1S1, CSN2, CSN3, CSPG4, CSRP1, CST1, CST11, CST2, CST3, CST4, CST5, CST7, CST8, CST9, CST9L, CST9LP1, CSTA, CSTB, CSTL1, CTBS, CTF1, CTHRC1, CTRB1, CTRB2, CTRL, CTSH, CTSO, CTSW, CUZD1, CXCL11, CXCL14, CXCL16
CXCL17, CXCL6, CXCL9, CYB5D2, CYB5R3, CYFIP1, CYRIB, CYTL1, DAG1, DAND5, DAW1, DBNL, DCD, DCN, DDB1, DDT, DDTL, DDX3X, DEAF1, DEFA1B, DEFA3, DEFA4, DEFA5, DEFA6, DEFB103B, DEFB104A, DEFB105A, DEFB107B, DEFB108A, DEFB108B, DEFB109B, DEFB110, DEFB112, DEFB113, DEFB114, DEFB115, DEFB116, DEFB118, DEFB119, DEFB121, DEFB123, DEFB124, DEFB125, DEFB126, DEFB127, DEFB128, DEFB129, DEFB130A, DEFB130B, DEFB131A
DEFB131B, DEFB132, DEFB133, DEFB134, DEFB135, DEFB136, DERA, DES, DHRS11, DHRS13, DHRS4L2, DHRSX, DIPK2A, DIPK2B, DKK1, DKK2, DKK3, DKKL1, DLG1, DLG3, DMBT1, DMKN, DMP1, DMXL2, DNAAF1, DNAAF11, DNAAF19, DNAAF2, DNAAF4, DNAH1, DNAH11, DNAH5, DNAH9, DNAI1, DNAJB11, DNAJC3, DNAJC9, DNASE1, DNASE1L1, DNASE1L2, DNASE1L3, DNASE2B, DOCK2, DPCD, DPT, DPYSL3, DSC3, DSCAM, DSCAML1, DSN1
DSP, DSPP, DST, DYNC1H1, DYNC2I1, DYNLT1, ECM1, ECM2, ECRG4, EDDM13, EDDM3A, EDDM3B, EDIL3, EDN2, EEF1A1, EEF1A1P5, EFEMP1, EFEMP2, EGFL6, EGFLAM, EIF2A, ELFN1, ELFN2, ELN, ELOA, ELSPBP1, EMC10, EMCN, EMID1, EMILIN1, EMILIN2, EMILIN3, ENAM, ENDOD1, ENHO, ENO2, ENO3, ENOX1, ENOX2, ENPP5, ENPP6, ENTPD1, ENTPD5, ENTPD6, EPB41L2, EPDR1, EPO, EPPIN, EPX, EPYC
ERBIN, ERFE, ERO1A, ERP44, ERVH48-1, ERVMER34-1, ESF1, ESM1, EVPL, EXOC3-AS1, EXTL2, EYS, F13B, F2RL2, F3, FAF2, FAM151A, FAM151B, FAM174C, FAM180A, FAM180B, FAM184A, FAM20A, FAM20C, FAM237A, FAM237B, FAM24A, FAM24B, FAM3A, FAM3B, FAM3D, FASLG, FAU, FBLN1, FBLN2, FBLN5, FBLN7, FBN1, FBN2, FBN3, FBXO45, FCGBP, FCN3, FDCSP, FERMT3, FETUB, FGA, FGB, FGF12, FGF21
FGF22, FGF23, FGF3, FGF4, FGF5, FGF6, FGF7, FGF8, FGFBP1, FGFBP2, FGFBP3, FGG, FGL1, FGL2, FIBCD1, FIBIN, FJX1, FKBPL, FKRP, FKTN, FLG, FLG2, FLNA, FLRT2, FMOD, FN1, FNDC1, FNDC4, FNDC7, FRAS1, FREM1, FREM2, FREM3, FRMD4B, FRMD7, FRZB, FSTL4, FSTL5, FTH1, FTL, FUCA1, FUCA2, FUT6, GAL, GALNT1, GALNT2, GALP, GAS6, GAS8, GASK1A
GBP1, GCA, GCNT1, GDF1, GDF10, GDF3, GDF6, GDF7, GDI2, GDNF, GFOD1, GFOD2, GH2, GHDC, GHRH, GHRL, GIP, GKN1, GKN2, GKN3P, GLA, GLB1, GLB1L, GLB1L2, GLDN, GLE1, GLIPR1, GLIPR1L1, GLIPR1L2, GLIPR2, GLT1D1, GM2A, GNAS, GNB2, GNL1, GNL3, GNLY, GNRH2, GNS, GOLGA7, GOLM1, GP2, GPC4, GPC6, GPIHBP1, GPLD1, GPR15LG, GPX3, GPX5, GPX6
GPX7, GRN, GRP, GSDMD, GSN, GTPBP2, GUCA2A, GUSB, GYG1, GZMK, GZMM, H1-8, H2AC1, H2AC12, H2AC14, H2AC15, H2AC18, H2AC20, H2AC21, H2AC25, H2AC4, H2AC6, H2AC7, H2AJ, H2AX, H2AZ1, H2AZ2, H2BC11, H2BC12, H2BC12L, H2BC13, H2BC14, H2BC15, H2BC18, H2BC21, H2BC5, H2BC7, H2BC9, H3-3A, H3-4, H3C11, H3C15, H4C4, HABP2, HABP4, HAMP, HAPLN1, HAPLN2, HAPLN3, HAPLN4
HAS1, HBA2, HBB, HCG22, HEBP1, HEBP2, HEG1, HEXB, HFE, HHIPL1, HHIPL2, HHLA1, HILPDA, HJV, HK3, HLA-DRB1, HLA-F, HLA-H, HMCN1, HMCN2, HMGB1, HMGB2, HMGN2, HMOX1, HMSD, HNRNPC, HPCAL1, HPR, HPSE2, HPX, HRG, HRNR, HSD11B1L, HSPB1, HSPB6, HSPBP1, HSPD1, HSPG2, HSPH1, HTN1, HTN3, HTRA3, HTRA4, HUWE1, HYAL1, HYAL3, HYOU1, IBSP, IFI30, IFI35
IFNA10, IFNE, IFNK, IFNL4, IGF2, IGFALS, IGFBP1, IGFBP2, IGFBP3, IGFBP4, IGFBP5, IGFBP6, IGFBP7, IGFBPL1, IGFL1, IGFL2, IGFL4, IGHA2, IGHD1-1, IGHG2, IGHG3, IGHG4, IGHJ1, IGHV1-18, IGHV1-2, IGHV1-24, IGHV1-3, IGHV1-38-4, IGHV1-45, IGHV1-46, IGHV1-58, IGHV1-69, IGHV1-69-2, IGHV1-69D, IGHV1-8, IGHV2-26, IGHV2-5, IGHV2-70, IGHV2-70D, IGHV3-11, IGHV3-13, IGHV3-15, IGHV3-16, IGHV3-20, IGHV3-21, IGHV3-23, IGHV3-30, IGHV3-30-3, IGHV3-30-5, IGHV3-33
IGHV3-35, IGHV3-38, IGHV3-38-3, IGHV3-43, IGHV3-43D, IGHV3-48, IGHV3-49, IGHV3-53, IGHV3-64, IGHV3-64D, IGHV3-66, IGHV3-7, IGHV3-72, IGHV3-73, IGHV3-74, IGHV3-9, IGHV4-28, IGHV4-30-2, IGHV4-30-4, IGHV4-31, IGHV4-34, IGHV4-38-2, IGHV4-39, IGHV4-4, IGHV4-59, IGHV4-61, IGHV5-10-1, IGHV5-51, IGHV6-1, IGHV7-4-1, IGHV7-81, IGHV8-51-1, IGIP, IGKC, IGKJ1, IGKV1-12, IGKV1-13, IGKV1-16, IGKV1-17, IGKV1-27, IGKV1-33, IGKV1-37, IGKV1-39, IGKV1-5, IGKV1-6, IGKV1-8, IGKV1-9, IGKV1D-12, IGKV1D-13, IGKV1D-16
IGKV1D-17, IGKV1D-33, IGKV1D-37, IGKV1D-39, IGKV1D-42, IGKV1D-43, IGKV1D-8, IGKV2-24, IGKV2-28, IGKV2-29, IGKV2-30, IGKV2-40, IGKV2D-24, IGKV2D-26, IGKV2D-28, IGKV2D-29, IGKV2D-30, IGKV2D-40, IGKV3-11, IGKV3-15, IGKV3-20, IGKV3-7, IGKV3D-11, IGKV3D-15, IGKV3D-20, IGKV3D-7, IGKV4-1, IGKV5-2, IGKV6-21, IGKV6D-21, IGKV6D-41, IGLC2, IGLC3, IGLC6, IGLC7, IGLJ1, IGLL1, IGLON5, IGLV1-36, IGLV1-40, IGLV1-44, IGLV1-47, IGLV1-50, IGLV1-51, IGLV10-54, IGLV11-55, IGLV2-11, IGLV2-14, IGLV2-18, IGLV2-23
IGLV2-33, IGLV2-8, IGLV3-1, IGLV3-10, IGLV3-12, IGLV3-16, IGLV3-19, IGLV3-21, IGLV3-22, IGLV3-25, IGLV3-27, IGLV3-32, IGLV3-9, IGLV4-3, IGLV4-60, IGLV4-69, IGLV5-37, IGLV5-39, IGLV5-45, IGLV5-48, IGLV5-52, IGLV6-57, IGLV7-43, IGLV7-46, IGLV8-61, IGLV9-49, IGSF1, IGSF10, IL11, IL16, IL17D, IL19, IL1F10, IL20, IL21, IL22RA2, IL24, IL3, IL31, IL32, IL33, IL36A, IL36B, IL36G, IL4I1, IL7, ILF2, ILF3, IMPG1, IMPG2
INA, INHBC, INS-IGF2, INSL4, INSL6, IRF2BPL, IRX2-DT, ISG15, ISLR, ISM2, IST1, ITGBL1, ITIH1, ITIH3, ITIH4, ITIH5, ITIH6, ITLN2, ITM2B, IZUMO4, JAG1, JCHAIN, JHY, JUP, KARS1, KATNIP, KAZALD1, KCMF1, KCNJ5-AS1, KCP, KERA, KIF27, KIR3DX1, KIRREL3, KISS1, KLHL17, KLHL34, KLK10, KLK11, KLK12, KLK13, KLK14, KLK15, KLK2, KLK9, KPNB1, KRIT1, KRT1, KRT10, KRT12
KRT13, KRT14, KRT15, KRT16, KRT18, KRT19, KRT2, KRT24, KRT25, KRT26, KRT27, KRT28, KRT3, KRT31, KRT32, KRT33A, KRT33B, KRT34, KRT35, KRT36, KRT37, KRT38, KRT5, KRT6A, KRT6B, KRT6C, KRT7, KRT71, KRT72, KRT73, KRT74, KRT75, KRT76, KRT77, KRT78, KRT79, KRT81, KRT83, KRT84, KRT85, KRT86, KRT87P, KRT9, KRTAP4-12, KRTDAP, LACRT, LAD1, LAIR2, LALBA, LAMA1
LAMA2, LAMA3, LAMA4, LAMA5, LAMB1, LAMB2, LAMB3, LAMB4, LAMC1, LAMC2, LAMC3, LAS2, LBP, LCAT, LCN10, LCN12, LCN15, LCN1P1, LCN6, LCN8, LCN9, LCP1, LEAP2, LEG1, LEP, LFNG, LGALS1, LGALS3BP, LGALS4, LGALS7B, LGI1, LGI2, LGI3, LGI4, LHCGR, LIF, LILRA5, LIME1, LINC00305, LINC03122, LINGO3, LINGO4, LIPC, LIPG, LIPH, LIPI, LIPK, LIPM, LIPN, LLCFC1
LMAN2, LOX, LOXL1, LOXL2, LOXL3, LOXL4, LPAL2, LPL, LPO, LRCOL1, LRG1, LRIG1, LRIG2, LRIG3, LRRC15, LRRC17, LRRC24, LRRC32, LRRC3B, LRRC3C, LRRC7, LRRN1, LRRN2, LRRN3, LRRTM1, LSAMP, LTBP1, LTBP2, LTBP3, LTBP4, LUM, LUZP2, LXN, LY6D, LY6E, LY6G5B, LY6G5C, LY6G6C, LY6G6D, LY6K, LY86, LYG1, LYG2, LYPD2, LYPD4, LYPD5, LYPD6, LYPD6B, LYPD8, LYZL1
LYZL2, LYZL4, LYZL6, MACROH2A1, MACROH2A2, MAGED2, MAL2, MAMDC2, MAN2B1, MANF, MAPK15, MARCOL, MASP2, MATN1, MATN2, MATN3, MATN4, MBL2, MCF2L, MDFIC, MDGA2, MDH1, MDS2, MECP2, MEGF6, MEGF9, MELTF, MENT, MEP1A, MEP1B, MEPE, METRN, METRNL, METTL24, MFAP2, MFAP3, MFAP4, MFAP5, MFGE8, MFNG, MGP, MINPP1, MMEL1, MMP1, MMP10, MMP11, MMP12, MMP13, MMP15, MMP16
MMP17, MMP19, MMP2, MMP20, MMP21, MMP24, MMP25, MMP26, MMP27, MMP28, MMP3, MMP7, MMP8, MMP9, MMRN1, MMRN2, MMTAG2, MOV10, MOXD1, MOXD2P, MPEG1, MRGPRD, MROH7, MRPL18, MSLN, MSMP, MSN, MST1L, MT-RNR1, MT-RNR2, MT3, MTCL1, MTCL2, MTCL3, MTHFD2, MTMR4, MTRNR2L1, MTRNR2L10, MTRNR2L11, MTRNR2L12, MTRNR2L13, MTRNR2L2, MTRNR2L3, MTRNR2L4, MTRNR2L5, MTRNR2L6, MTRNR2L7, MTRNR2L8, MTRNR2L9, MTUS1
MUC1, MUC12, MUC13, MUC15, MUC16, MUC17, MUC19, MUC2, MUC20, MUC21, MUC22, MUC3A, MUC4, MUC5AC, MUC5B, MUC6, MUC7, MUCL1, MVP, MXRA5, MYDGF, MYH11, MYL6, MYL6B, MYOC, MZB1, NAPRT, NAPSA, NAXE, NCAN, NCOA5, NDFIP1, NDNF, NDUFAF7, NEB, NEBL, NEK10, NELL2, NENF, NEU1, NFKB1, NGRN, NHLRC2, NHLRC3, NICOL1, NID1, NID2, NINJ1, NIT2, NKD2
NLN, NME2, NME5, NMI, NMS, NODAL, NOG, NOTCH2NLA, NOTCH2NLB, NOTCH2NLC, NOTUM, NPB, NPC2, NPHP3, NPIPB15, NPIPB7, NPNT, NPPA, NPPB, NPPC, NPS, NPTX2, NPVF, NPW, NRCAM, NRG1, NRG2, NRG3, NRG4, NRN1, NRN1L, NRROS, NTM, NTN1, NTN3, NTN4, NTN5, NTNG1, NTNG2, NUCB1, NUCB2, NUDT1, NUMA1, NUTF2, NXPE1, NXPE3, NXPH1, NXPH2, NXPH3, NXPH4
NYX, OAS1, OAS3, OBP2B, OC90, ODAD3, ODAD4, ODAM, ODAPH, OFD1, OGN, OLA1, OLFM1, OLFM2, OLFM3, OLFM4, OLFML1, OLFML2A, OLFML2B, OLFML3, OMD, OOSP1, OOSP2, OOSP3, OOSP4A, OOSP4B, OPRPN, OPTC, ORM2, OSTF1, OSTN, OTOA, OTOG, OTOGL, OTOL1, OTOR, OTOS, OVCH1, OVCH2, OVGP1, OVOS1, P3H1, PA2G4, PADI2, PAEP, PAFAH1B2, PAM, PAMR1, PAPLN, PAPPA
PAPPA2, PATE1, PATE2, PATE3, PATE4, PCDH15, PCLO, PCOLCE, PCOLCE2, PCSK1, PCSK5, PCSK6, PCYOX1L, PDAP1, PDCD1LG2, PDE4C, PDGFRL, PDIA3, PDIA4, PDIA6, PDXK, PDZD11, PDZD2, PDZD7, PFKL, PGAM1, PGK1, PGLYRP1, PGLYRP2, PGLYRP3, PGLYRP4, PGM1, PGM2, PHOSPHO1, PI15, PI16, PI3, PIBF1, PIK3IP1, PINLYP, PKD1L1-AS1, PKDCC, PKHD1L1, PLA1A, PLA2G12A, PLA2G12B, PLA2G15, PLA2G2C, PLA2G2D, PLA2G2F
PLA2G3, PLA2G4B, PLA2G5, PLA2G6, PLA2R1, PLAC1, PLAC8, PLAC9, PLBD1, PLBD2, PLEC, PLEK, PLEKHH3, PLEKHO2, PLET1, PLGLA, PLGLB1, PLIN2, PLOD3, PLS1, PLSCR1, PLTP, PLXDC1, PM20D1, PMCHL1, PMPCA, PNLIP, PNLIPRP1, PNLIPRP2, PNLIPRP3, PNOC, PODN, PODNL1, PODXL, POLGARF, POMZP3, PON2, POP1, POSTN, POTEE, POTEF, POTEI, POTEJ, POTEKP, PPFIA2, PPFIBP2, PPIE, PPL, PPT1, PPY
PRADC1, PRAP1, PRB1, PRB2, PRB3, PRB4, PRCD, PRDX1, PRDX4, PRDX5, PRDX6, PRELP, PRF1, PRG2, PRG3, PRG4, PRH2, PRL, PRLH, PRND, PRNT, PROK2, PROM1, PROZ, PRPH, PRR4, PRRG1, PRRG2, PRRG3, PRRG4, PRSS12, PRSS22, PRSS27, PRSS29P, PRSS35, PRSS36, PRSS37, PRSS38, PRSS3P2, PRSS41, PRSS42P, PRSS45P, PRSS47P, PRSS48, PRSS51, PRSS53, PRSS54, PRSS56, PRSS58, PRTG
PRXL2A, PSAPL1, PSCA, PSG2, PSG7, PSMA2, PSMA5, PSMB1, PSMB7, PSMC2, PSMC3, PSMD1, PSMD11, PSMD12, PSMD13, PSMD14, PSMD2, PSMD3, PSMD6, PSMD7, PSORS1C2, PSPN, PTGFR, PTHLH, PTX3, PTX4, PXDN, PYCARD, PYGB, PYGL, PYY2, PYY3, PZP, QRFP, QSOX1, QSOX2, R3HDML, RAB11FIP4, RAET1E, RAET1G, RALGAPA2, RARRES1, RBBP8NL, RBMX, RBP3, RDX, REG1A, REG1B, REG3A, REG3G
REG4, RELN, RETN, RETNLB, RFNG, RFX3, RIMS2, RNASE10, RNASE11, RNASE12, RNASE13, RNASE2, RNASE6, RNASE8, RNASE9, RNASET2, RNLS, RNPEP, ROPN1L, RPL10A, RPL11, RPL12, RPL14, RPL22, RPL23, RPL23A, RPL24, RPL26, RPL26L1, RPL27, RPL28, RPL3, RPL30, RPL31, RPL34, RPL35A, RPL37A, RPL39, RPL4, RPL5, RPLP0, RPLP2, RPS11, RPS13, RPS14, RPS15A, RPS16, RPS18, RPS19, RPS2
RPS20, RPS25, RPS26, RPS27A, RPS28, RPS29, RPS3, RPS3A, RPS4X, RPS5, RPS8, RPS9, RPSA, RPTN, RS1, RSPH4A, RSPO1, RSPO2, RSPO3, RSPO4, RSPRY1, RTBDN, RTN3, S100A7A, S100A7L2, S100G, SAA4, SAMD1, SBSPON, SCCPDH, SCG2, SCG3, SCG5, SCGB1A1, SCGB1C1, SCGB1C2, SCGB1D1, SCGB1D2, SCGB1D4, SCGB2A1, SCGB2A2, SCGB2B2, SCGB3A1, SCGB3A2, SCGN, SCN1B, SCPPPQ1, SCRG1, SCT, SCUBE1
SCUBE2, SCUBE3, SDCBP, SEC13, SECTM1, SELENBP1, SELENOP, SELL, SEMA3D, SEMG1, SEMG2, SEPTIN7, SERPINA10, SERPINA11, SERPINA12, SERPINA13P, SERPINA2, SERPINA3, SERPINA4, SERPINA5, SERPINA6, SERPINA9, SERPINB1, SERPINB10, SERPINB11, SERPINB12, SERPINB13, SERPINB2, SERPINB3, SERPINB4, SERPINB5, SERPINB6, SERPINB7, SERPINB8, SERPINB9, SERPIND1, SERPINE3, SERPINF2, SERPINH1, SERPINI1, SERPINI2, SFN, SFRP1, SFRP2, SFRP4, SFRP5, SFTA2, SFTA3, SFTPA1, SFTPA2
SFTPB, SFTPC, SFTPD, SH3BGRL, SHBG, SIAE, SIGLEC1, SIGLEC6, SIL1, SIPA1L3, SIRPD, SLIT1, SLIT2, SLIT3, SLPI, SLURP1, SLURP2, SMIM20, SMOC1, SMOC2, SMPD3, SMPDL3B, SMR3A, SMR3B, SNED1, SNORC, SOD1, SOD3, SORD, SOST, SOSTDC1, SPA17, SPACA3, SPACA4, SPACA5B, SPACA7, SPAG11A, SPAG11B, SPAG16, SPAG17, SPAG6, SPARC, SPARCL1, SPATA20, SPATA6, SPEF2, SPINK13, SPINK14, SPINK2, SPINK4
SPINK5, SPINK6, SPINK7, SPINK8, SPINK9, SPINT2, SPINT3, SPINT4, SPN, SPOCK1, SPOCK2, SPOCK3, SPON1, SPON2, SPP1, SPP2, SPRN, SPRR2A, SPRR3, SPTAN1, SPTBN1, SPTBN2, SPTBN4, SPX, SRP14, SRPX, SRPX2, SSBP3-AS1, SSC4D, SSC5D, SSH2, SSPOP, ST3GAL2, ST3GAL3, ST3GAL4, ST8SIA2, STAG3, STATH, STC1, STC2, STK11IP, STOM, STRCP1, STX1A, STX2, STX4, STXBP2, SULF1, SULF2, SUPT20HL2
SUSD2, SUSD4, SVBP, SVEP1, TAC4, TAFA1, TAFA2, TAFA3, TAFA4, TAFA5, TAGLN2, TBC1D15, TCN1, TCTN1, TECTA, TECTB, TENM1, TEX101, TEX264, TFF2, TFF3, TFPI, TFPI2, TGFB1, TGFB2, TGFB3, TGFBI, TGFBR3, TGM2, TGM3, TGM4, THBS1, THBS2, THBS3, THBS4, THEM6, THNSL2, THSD1, THSD4, THSD7A, THY1, TIMD4, TIMM8B, TIMP3, TIMP4, TINAG, TINAGL1, TLE2, TLL1, TLL2
TLN1, TMC8, TMEFF2, TMEM25, TMEM98, TMPRSS11A, TMPRSS11E, TMPRSS11F, TMPRSS4, TMSB4X, TMT1A, TNC, TNFAIP2, TNFAIP6, TNFRSF18, TNFRSF6B, TNFSF12, TNFSF13, TNFSF8, TNN, TNNC2, TNR, TNXB, TOLLIP, TOR2A, TOR4A, TPI1, TPM4, TPSB2, TPSD1, TPSG1, TPT1, TRAPPC1, TRAV14DV4, TRAV19, TRAV2, TRAV38-1, TRAV38-2DV8, TRDV1, TREML4, TRH, TRIM75, TSKU, TSPEAR, TST, TTLL1, TTN, TUB, TUBA1A, TUBA4A
TUBB, TUBB1, TUBB2A, TUBB3, TUBB4A, TUBB4B, TUBB6, TUBB8, TUBB8B, TUFT1, TULP2, TULP3, TUT4, TWSG1, TXLNA, TXN, TXNDC5, UACA, UBA52, UBB, UBC, UBN2, UCMA, UCN, UCN2, UCN3, ULBP2, UMOD, UMODL1, UNC13D, UPK1B, USPL1, UTP11, UTS2, VASH1, VASH2, VAT1, VCAN, VCL, VCP, VEGFD, VGF, VIM, VIT, VMO1, VNN2, VPREB1, VPREB3, VPS25, VSTM1
VSTM2A, VSTM2L, VSTM4, VTI1B, VTN, VWA1, VWA2, VWA3A, VWA5A, VWA5B1, VWA5B2, VWA7, VWC2, VWC2L, VWCE, VWDE, VWF, WDR1, WFDC1, WFDC10A, WFDC10B, WFDC11, WFDC12, WFDC13, WFDC2, WFDC3, WFDC5, WFDC6, WFDC8, WFDC9, WIF1, WNT1, WNT10A, WNT10B, WNT11, WNT16, WNT2, WNT2B, WNT3, WNT3A, WNT4, WNT5A, WNT5B, WNT6, WNT7A, WNT7B, WNT8A, WNT8B, WNT9A, WNT9B
XCL2, XPNPEP2, XRCC5, XRCC6, XYLT1, XYLT2, YPEL5, YWHAZ, ZAN, ZBED3, ZFC3H1, ZG16, ZNF22-AS1, ZNF446, ZNF649, ZNF653, ZP1, ZP2, ZP3, ZP4, ZPBP, ZPBP2, ZPLD1, ZSWIM5